# IGF2BP2-AS1
Organism: Homo sapiens
Identifier: Q96M15
Protein name: Putative uncharacterized protein IGF2BP2-AS1

Regulation collected from pathway and interaction resources:
AR (Androgen receptor) regulates transcription of IGF2BP2-AS1 [HTRIdb; PMID 20610535]